# SPTAN1
Organism: Homo sapiens
Identifier: Q13813
Protein name: Spectrin alpha chain, non-erythrocytic 1

Regulation collected from pathway and interaction resources:
- CASP3 (Caspase-3) inhibits (majority of sources) or activates SPTAN1 [ELM, HPRD, KEGG, SIGNOR, SPIKE, Wang; PMID 9712874, 9811849, 9624143, 8910516, 8940132]
- FANCG (Fanconi anemia group G protein) activates SPTAN1 [DOMINO, Lit-BM-17, SIGNOR, SPIKE; PMID 11401546, 19102630]
- IKBKE (Inhibitor of nuclear factor kappa-B kinase subunit epsilon) acts on SPTAN1 [PhosphoPoint, SPIKE; PMID 14743216, 17145710]
- MAP3K3 (Mitogen-activated protein kinase kinase kinase 3) acts on SPTAN1 [PhosphoPoint, SPIKE; PMID 14743216, 17145710]
- PRKCB (Protein kinase C beta type) acts on SPTAN1 [HPRD, NetworKIN, PhosphoPoint; PMID 8163551, 17570479]
- RIPK3 (Receptor-interacting serine/threonine-protein kinase 3) acts on SPTAN1 [PhosphoPoint, SPIKE; PMID 14743216, 17145710]
- SRC (Proto-oncogene tyrosine-protein kinase Src) activates SPTAN1 [HPRD, HPRD-phos, PhosphoPoint, PhosphoSite, SIGNOR, iPTMnet, phosphoELM; PMID 11971983, 12446661]
- CAPN1 (Calpain-1 catalytic subunit) acts on SPTAN1 [HPRD, HPRD-phos; PMID 8993318]
- CASP3 complex inhibits SPTAN1 [SIGNOR; PMID 9624143]
- LCK (Tyrosine-protein kinase Lck) acts on SPTAN1 [HPRD, PhosphoSite, iPTMnet, phosphoELM; PMID 11971983]
- Signalling regulators without a cited paper, each activates SPTAN1: RAC1, RHOA [Wang]
- AR (Androgen receptor) regulates transcription of SPTAN1 [HTRIdb; PMID 20610535]
- Phosphorylation at Tyr1073 by SRC [HPRD, PhosphoSite]
- Cleavage at Tyr1176 by CAPN1 [HPRD; PMID 8993318]
- Phosphorylation at Tyr1176 by LCK [HPRD, KEA, PhosphoSite, phosphoELM; PMID 11971983]; SRC [HPRD, KEA, PhosphoSite, SIGNOR, phosphoELM; PMID 11971983]
- Binding partners, no direction known: ACTN1 [Cui2007, Wang]; APP [InnateDB, SPIKE; PMID 16049941, 17145710]; CEP63 [HINT, SPIKE; PMID 35709258, 17145710]; DDX24 [HPRD, SPIKE; PMID 16169070]; DISC1 [IntAct, SPIKE; PMID 17043677, 31413325, 14623284, 17145710]; EPB41L2 [HPRD, SPIKE; PMID 12044158, 16713569]; EVL [DOMINO, HINT, HPRD, Lit-BM-17, SPIKE; PMID 15656790, 16336193]; EZR [Cui2007, Wang]; FANCA [HPRD, SPIKE; PMID 10551855, 20658648]; FANCC [HINT, HPRD, SPIKE; PMID 10551855, 19102630, 20658648]; GRIA2 [HPRD, Lit-BM-17; PMID 10576550]; ITGA1 [Cui2007, Wang]; ITGB1 [Cui2007, Wang]; MLH1 [IntAct, Lit-BM-17; PMID 20706999]; PIN4 [HPRD, SPIKE; PMID 16169070]; PLEKHA5 [SPIKE; PMID 20936779]; PTOV1 [HPRD, SPIKE; PMID 16169070]; PXN [Cui2007, Wang]; SOS1 [SPIKE; PMID 20936779]; SPTB [BioGRID, HINT, HPRD, Lit-BM-17, SPIKE; PMID 9890967, 12820899, 17607528, 17145710]; SPTBN1 [BioGRID, HINT, HPRD, IntAct, Lit-BM-17, SPIKE; PMID 12820899, 17607528, 30021884, 17088250, 17145710]; STAT1 [HINT, SPIKE; PMID 26966684, 20936779]; TES [HPRD, SPIKE; PMID 15656790]; TJP1 [DOMINO, SPIKE; PMID 16944923, 17145710]; TSSC4 [HPRD, SPIKE; PMID 16169070]

Intercellular roles and location: ecm, extracellular, intracellular, ligand
NetPath pathways: Thymic stromal lymphopoietin (TSLP)